# FabR - Shewanellaceae

Organism: Shewanellaceae
Source: RegPrecise 3
Regulator type: Transcription factor
Regulation mode: repressor
Genomes: Shewanella sp MR-4 (8 genes); Shewanella sp MR-7 (8 genes); Shewanella sp ANA-3 (8 genes); Shewanella oneidensis MR-1 (8 genes); Shewanella piezotolerans WP3 (13 genes); Shewanella denitrificans OS217 (7 genes); Shewanella frigidimarina NCIMB 400 (7 genes); Shewanella putrefaciens CN-32 (8 genes); Shewanella loihica PV-4 (12 genes); Shewanella baltica OS155 (7 genes); Shewanella amazonensis SB2B (8 genes); Shewanella sp W3-18-1 (8 genes); Shewanella woodyi ATCC 51908 (11 genes); Shewanella pealeana ATCC 700345 (14 genes); Shewanella sediminis HAW-EB3 (11 genes); Shewanella halifaxensis HAW-EB4 (14 genes)
Most common sites: AGCTTACACGTGTTCGCT, GCGGTACACTTGTAAGCT, AGCTTACAGATGTAAACA, GCGGAACACTTGTAAGCT, AGCGTACATCTGTACGCT, AGCTTACAGATGTACGCT

Regulated gene orthologs, most conserved first:
- hylII (COG1272: Predicted membrane protein hemolysin III homolog): 16 of 16 genomes (Shewmr4_1879, Shewmr7_2099, Shewana3_1934, SO_2447, swp_2328, Sden_1768, Sfri_1873, Sputcn32_1920, Shew_2098, Sbal_2325, Sama_1862, Sputw3181_2088, Swoo_2594, Spea_2385, Ssed_2012, Shal_1898)
- OLE1 (Fatty acid desaturase (EC 1.14.19.1)): 16 of 16 genomes (Shewmr4_0176, Shewmr7_0171, Shewana3_0177, SO_0197, swp_0204, Sden_0229, Sfri_0123, Sputcn32_3542, Shew_0136, Sbal_4181, Sama_0191, Sputw3181_3679, Swoo_4712, Spea_0162, Ssed_4340, Shal_4156)
- lcfE (Long-chain-fatty-acid--CoA ligase (EC 6.2.1.3)): 16 of 16 genomes (Shewmr4_0078, Shewmr7_0076, Shewana3_0080, SO_0075, swp_0114, Sden_0072, Sfri_3973, Sputcn32_0061, Shew_3776, Sbal_4274, Sama_3571, Sputw3181_4017, Swoo_4860, Spea_4186, Ssed_4459, Shal_0063)
- fabR (Unsaturated fatty acid biosythesis repressor FabR, TetR family): 16 of 16 genomes (Shewmr4_0177, Shewmr7_0172, Shewana3_0178, SO_0198, swp_0205, Sden_0230, Sfri_0124, Sputcn32_3541, Shew_0137, Sbal_4180, Sama_0192, Sputw3181_3678, Swoo_4711, Spea_0163, Ssed_4339, Shal_4155)
- fabA (3-hydroxydecanoyl-[acyl-carrier-protein] dehydratase (EC 4.2.1.60)): 16 of 16 genomes (Shewmr4_1545, Shewmr7_1612, Shewana3_1606, SO_1856, swp_2802, Sden_2465, Sfri_2656, Sputcn32_1637, Shew_1817, Sbal_2565, Sama_1605, Sputw3181_2388, Swoo_2148, Spea_1951, Ssed_2468, Shal_2348)
- fadL (Long-chain fatty acid transport protein): 14 of 16 genomes (Shewmr4_1397, Shewmr7_1462, Shewana3_1450, SO_3099, swp_3153, Sputcn32_2470, Shew_2436, Sbal_2771, Sama_2178, Sputw3181_1538, Swoo_3037, Spea_2609, Ssed_1618, Shal_2681)
- plsC (1-acyl-sn-glycerol-3-phosphate acyltransferase (EC 2.3.1.51)): 13 of 16 genomes (Shewmr4_0569, Shewmr7_3461, Shewana3_0568, SO_0567, swp_0559, Sden_0530, Sfri_3514, Sputcn32_3308, Sbal_0529, Sama_3139, Sputw3181_0633, Spea_3713, Shal_3798)
- rraB (Ribonuclease E inhibitor RraB): 12 of 16 genomes (Shewmr4_0570, Shewmr7_3460, Shewana3_0569, SO_0568, swp_0560, Sden_0531, Sfri_3513, Sputcn32_3307, Sama_3138, Sputw3181_0634, Spea_3712, Shal_3797)
- pfaR (transcriptional regulator for synthesis of eicosapentaenoic acid, PfaR): 6 of 16 genomes (swp_3549, Shew_2664, Swoo_1424, Spea_2906, Ssed_3201, Shal_3007)
- pfaA (omega-3 polyunsaturated fatty acid synthase subunit, PfaA): 6 of 16 genomes (swp_3550, Shew_2665, Swoo_1423, Spea_2907, Ssed_3202, Shal_3008)
- pfaB (omega-3 polyunsaturated fatty acid synthase subunit, PfaB): 6 of 16 genomes (swp_3551, Shew_2666, Swoo_1422, Spea_2908, Ssed_3203, Shal_3009)
- pfaC (omega-3 polyunsaturated fatty acid synthase subunit, PfaC): 6 of 16 genomes (swp_3553, Shew_2667, Swoo_1421, Spea_2909, Ssed_3204, Shal_3010)
- fadE3 (Acyl-CoA dehydrogenase, short-chain specific (EC 1.3.99.2)): 5 of 16 genomes (swp_3422, Shew_3003, Swoo_1504, Spea_1234, Shal_1266)
- pfaD (Enoyl-[acyl-carrier-protein] reductase [FMN] (EC 1.3.1.9), inferred for PFA pathway): 4 of 16 genomes (Shew_2668, Spea_2910, Ssed_3205, Shal_3011)

Biological process: Fatty acid biosynthesis
Effector: Unsaturated acyl-ACP; Unsaturated acyl-CoA
Regulator family: TetR
